# arfaptin
KEGG ortholog K20314
Symbol: ARFIP

Functional classification:
- KEGG Orthology (KO) > Brite Hierarchies > Protein families: genetic information processing > Membrane trafficking
- Membrane trafficking > Endosome - Golgi transport > Others > Others

Genes in model organisms:
- Homo sapiens (human): ARFIP2, ARFIP1
- Mus musculus (house mouse): Arfip2, Arfip1
- Drosophila melanogaster (fruit fly): Arfip
- Caenorhabditis elegans (nematode): F54C8.7
- Rattus norvegicus (rat): Arfip2, Arfip1
- Danio rerio (zebrafish): arfip1, arfip2a, arfip2b

Cross-references:
- GO: 0070273

References:
- Cruz-Garcia D et al. Recruitment of arfaptins to the trans-Golgi network by PI(4)P and their involvement in cargo export. EMBO J 32:1717-29 (2013) doi:10.1038/emboj.2013.116
